Reaction: NADH (MNXM10) + 2,5-dichlorohydroquinone (MNXM2915) + ADP (MNXM40333) = (1S,4S)-2,5-dichloro-2,5-cyclohexadiene-1,4-diol (MNXM4960) + NAD(+) (MNXM8)
Not balanced or not checked.
Compounds:
- NADH (MNXM10; chebi:57945), C21H27N7O14P2, charge -2, SMILES NC(=O)C1=CN([C@@H]2O[C@H](COP(=O)([O-])OP(=O)([O-])OC[C@H]3O[C@@H](N4C=NC5=C4N=CN=C5N)[C@H](O)[C@@H]3O)[C@@H](O)[C@H]2O)C=CC1
- 2,5-dichlorohydroquinone (MNXM2915; chebi:27545), C6H4Cl2O2, charge 0, SMILES OC1=CC(Cl)=C(O)C=C1Cl
- ADP (MNXM40333; chebi:456216), C10H12N5O10P2, charge -3, SMILES NC1=NC=NC2=C1N=CN2[C@@H]1O[C@H](COP(=O)([O-])OP(=O)([O-])[O-])[C@@H](O)[C@H]1O
- (1S,4S)-2,5-dichloro-2,5-cyclohexadiene-1,4-diol (MNXM4960; metacycM:25-DDOL), C6H6Cl2O2, charge 0, SMILES O[C@H]1C=C(Cl)[C@@H](O)C=C1Cl
- NAD(+) (MNXM8; chebi:57540), C21H26N7O14P2, charge -1, SMILES NC(=O)C1=CC=C[N+]([C@@H]2O[C@H](COP(=O)([O-])OP(=O)([O-])OC[C@H]3O[C@@H](N4C=NC5=C4N=CN=C5N)[C@H](O)[C@@H]3O)[C@@H](O)[C@H]2O)=C1

The same reaction in each source database:
- ModelSEED: NAD + 2,5-Dichloro-2,5-cyclohexadiene-1,4-diol = NADH + ADP + 2,5-Dichlorohydroquinone

Names: 2,5-dichloro-2,5-cyclohexadiene-1,4-diol:NAD+ oxidoreductase; R05243_c
EC numbers: 1.3.1.-
Source identifiers: ModelSEED rxn31698
MetaNetX MNXR180004
